Reactions and enzymes of one metabolic pathway
1. ATP + [L-Asp(4-L-Arg)]n + L-Asp = ADP + phosphate + [L-Asp(4-L-Arg)]n-L-Asp
   enzyme: cyanophycin synthase (L-aspartate-adding) (EC 6.3.2.29)
   note: natural substrates
   ids: MetaCyc 6.3.2.29-RXN; SABIO-RK 13434; BRENDA BR49020
2. [cyanophycin]-L-aspartate + L-arginine + ATP = cyanophycin + ADP + phosphate
   enzyme: cyanophycin synthase (L-arginine-adding) (EC 6.3.2.30)
   note: natural substrates
   ids: MetaCyc 6.3.2.30-RXN
3. cyanophycin primer + L-aspartate + ATP = cyanophycin primer-L-aspartate + ADP + phosphate + H+
   enzyme: cyanophycin synthase (L-aspartate-adding) (EC 6.3.2.29)
   note: Both this enzyme and EC 6.3.2.30 are required for the elongation of cyanophycin, which is a protein-like cell inclusion that is unique to cyanobacteria and acts as a temporary nitrogen store.  Both enzymes are found in the same protein but have different active sites.  Both L-Asp and L-Arg must be present before either enzyme will display significant activity.; natural substrates
   ids: MetaCyc RXN-13439
4. cyanophycin + H2O = N-beta-aspartyl-L-arginine
   enzyme: cyanophycinase (EC 3.4.15.6)
   note: natural substrates
   ids: MetaCyc 3.4.15.6-RXN
5. cyanophycin primer-L-aspartate + L-arginine + ATP = cyanophycin + ADP + phosphate
   enzyme: cyanophycin synthase (L-arginine-adding) (EC 6.3.2.30)
   note: Both this enzyme and EC 6.3.2.29 are required for the elongation of cyanophycin, which is a protein-like cell inclusion that is unique to cyanobacteria and acts as a temporary nitrogen store.  Both enzymes are found in the same protein but have different active sites.  Both L-Asp and L-Arg must be present before either enzyme will display significant activity.  Canavanine and lysine can be incoporated into the polymer instead of arginine.; natural substrates
   ids: MetaCyc RXN-13440
6. N-beta-aspartyl-L-arginine + H2O = L-aspartate + L-arginine
   enzyme: beta-aspartyl-peptidase (EC 3.4.19.5) [Homo sapiens ASRGL1; Mus musculus Asrgl1; Escherichia coli K-12 iaaA; Arabidopsis thaliana At5g61540, At5g08100, At3g16150]
   note: natural substrates
   ids: MetaCyc RXN-21711; SABIO-RK 13447
Gene names in square brackets are Swiss-Prot proteins with that EC number.

Pathway: cyanophycin metabolism (MetaCyc pathway; reactions matched in BKMS-react)